Regulon: CPAR2_702260 regulon
Organism: Candida parapsilosis CDC317
Source: YEASTRACT+ (part 3 of 3)
Targets: 4559 genes: 0 with DNA binding evidence, 4559 with expression evidence, 0 with both
Sign: positive means that the factor raises the gene's expression
Systematic name: CPAR2_702260

CPAR2_209070, CPAR2_209100, CPAR2_209140, CPAR2_209160, CPAR2_209190, CPAR2_209210, CPAR2_209220, CPAR2_209280, CPAR2_209300, CPAR2_209330, CPAR2_209440, CPAR2_209460, CPAR2_209510, CPAR2_209550, CPAR2_209570, CPAR2_209700, CPAR2_209710, CPAR2_209770, CPAR2_209790, CPAR2_209820, CPAR2_209870, CPAR2_209880, CPAR2_209890, CPAR2_209900, CPAR2_209910,
CPAR2_209930, CPAR2_209950, CPAR2_209960, CPAR2_209970, CPAR2_210050, CPAR2_210060, CPAR2_210120, CPAR2_210230, CPAR2_210330, CPAR2_210345, CPAR2_210360, CPAR2_210390, CPAR2_210400, CPAR2_210430, CPAR2_210480, CPAR2_210500, CPAR2_210510, CPAR2_210520, CPAR2_210560, CPAR2_210570, CPAR2_210580, CPAR2_210640, CPAR2_210670, CPAR2_210680, CPAR2_210750,
CPAR2_210790, CPAR2_210800, CPAR2_210810, CPAR2_210850, CPAR2_210880, CPAR2_210940, CPAR2_211000, CPAR2_211020, CPAR2_211090, CPAR2_211100, CPAR2_211170, CPAR2_211240, CPAR2_211430, CPAR2_211440, CPAR2_211480, CPAR2_211490, CPAR2_211520, CPAR2_211530, CPAR2_211560, CPAR2_211640, CPAR2_211670, CPAR2_211680, CPAR2_211720, CPAR2_211760, CPAR2_212020,
CPAR2_212040, CPAR2_212070, CPAR2_212090, CPAR2_212140, CPAR2_212230, CPAR2_212240, CPAR2_212310, CPAR2_212360, CPAR2_212390, CPAR2_212510, CPAR2_212550, CPAR2_212610, CPAR2_212650, CPAR2_212670, CPAR2_212690, CPAR2_212700, CPAR2_212720, CPAR2_212730, CPAR2_212760, CPAR2_212860, CPAR2_212880, CPAR2_212960, OCT1, CPAR2_213050, CPAR2_213060,
CPAR2_213070, CPAR2_213140, CPAR2_213180, CPAR2_213230, CPAR2_213240, CPAR2_213250, CPAR2_213280, CPAR2_213380, CPAR2_213390, CPAR2_213430, CPAR2_213450, CPAR2_213490, CPAR2_213510, CPAR2_213530, CPAR2_213540, CPAR2_213600, CPAR2_213630, CPAR2_213660, CPAR2_213800, CPAR2_213840, CPAR2_213850, CPAR2_213930, CPAR2_214040, CPAR2_214120, CPAR2_214130,
CPAR2_214150, CPAR2_300020, CPAR2_300040, CPAR2_300050, CPAR2_300070, CPAR2_300150, CPAR2_300180, CPAR2_300200, CPAR2_300310, CPAR2_300320, CPAR2_300350, CPAR2_300360, CPAR2_300380, CPAR2_300400, CPAR2_300410, CPAR2_300470, CPAR2_300510, CPAR2_300520, CPAR2_300530, CPAR2_300570, CPAR2_300600, CPAR2_300610, CPAR2_300640, CPAR2_300660, CPAR2_300670,
CPAR2_300700, CPAR2_300740, CPAR2_300750, CPAR2_300830, CPAR2_300870, CPAR2_300900, CPAR2_300950, CPAR2_300960, CPAR2_301000, CPAR2_301050, CPAR2_301120, CPAR2_301150, CPAR2_301160, CPAR2_301190, CPAR2_301220, CPAR2_301250, CPAR2_301300, CPAR2_301310, CPAR2_301320, CPAR2_301330, CPAR2_301430, CPAR2_301440, CPAR2_301450, CPAR2_301610, CPAR2_301620,
CPAR2_301660, CPAR2_301680, CPAR2_301720, CPAR2_301780, CPAR2_301790, CPAR2_301850, CPAR2_301890, CPAR2_301920, CPAR2_302000, CPAR2_302050, CPAR2_302080, CPAR2_302130, CPAR2_302150, CPAR2_302200, CPAR2_302210, CPAR2_302240, CPAR2_302280, CPAR2_302320, CPAR2_302400, CPAR2_302440, CPAR2_302450, CPAR2_302490, CPAR2_302510, CPAR2_302590, CPAR2_302610,
CPAR2_302620, CPAR2_302730, CPAR2_302760, CPAR2_302770, CPAR2_302790, CPAR2_302900, CPAR2_302920, CPAR2_302930, CPAR2_302970, CPAR2_302980, CPAR2_303000, CPAR2_303010, CPAR2_303070, CPAR2_303170, CPAR2_303190, CPAR2_303250, CPAR2_303270, CPAR2_303280, CPAR2_303320, CPAR2_303330, CPAR2_303370, CPAR2_303410, CPAR2_303430, CPAR2_303440, CPAR2_303480,
CPAR2_303540, CPAR2_303750, CPAR2_303810, CPAR2_303830, CPAR2_303850, CPAR2_303860, CPAR2_303880, CPAR2_303900, CPAR2_303910, CPAR2_303970, CPAR2_304050, CPAR2_304120, CPAR2_304240, CPAR2_304250, CPAR2_304260, CPAR2_304330, CPAR2_304360, CDR1B, CPAR2_400030, CPAR2_400080, CPAR2_400100, CPAR2_400180, CPAR2_400270, CPAR2_400280, CPAR2_400290,
CPAR2_400360, CPAR2_400410, CPAR2_400420, CPAR2_400440, CPAR2_400460, CPAR2_400500, CPAR2_400510, CPAR2_400530, CPAR2_400540, CPAR2_400610, CPAR2_400650, CPAR2_400670, CPAR2_400800, CPAR2_400840, CRH11, CPAR2_400870, CPAR2_400880, CPAR2_400890, PGA53, CPAR2_400970, CPAR2_401030, CPAR2_401080, CPAR2_401190, CPAR2_401200, CPAR2_401220,
CPAR2_401330, CPAR2_401370, CPAR2_401450, CPAR2_401460, CPAR2_401490, CPAR2_401500, CPAR2_401540, CPAR2_401580, CPAR2_401590, BGL2, CPAR2_401640, CPAR2_401650, CPAR2_401690, CPAR2_401720, CPAR2_401760, CPAR2_401770, CPAR2_401840, CPAR2_401980, CPAR2_402080, CPAR2_402090, CPAR2_402120, CPAR2_402280, CPAR2_402370, CPAR2_402400, CPAR2_402430,
CPAR2_402520, CPAR2_402570, CPAR2_402590, CPAR2_402630, CPAR2_402690, CPAR2_402730, CPAR2_402870, CPAR2_402940, CPAR2_402990, CPAR2_403000, CPAR2_403150, CPAR2_403160, CPAR2_403190, CPAR2_403220, CPAR2_403240, CPAR2_403260, CPAR2_403270, CPAR2_403340, CPAR2_403390, CPAR2_403400, CPAR2_403430, CPAR2_403440, CPAR2_403450, CPAR2_403470, CPAR2_403500,
CPAR2_403560, CPAR2_403580, CPAR2_403650, CPAR2_403710, CPAR2_403860, CPAR2_403870, CPAR2_403880, CPAR2_403890, CPAR2_403910, CPAR2_403950, CPAR2_404060, CPAR2_404110, CPAR2_404120, CPAR2_404240, CPAR2_404300, CPAR2_404420, CPAR2_404570, CPAR2_404580, CPAR2_404690, CPAR2_404720, CPAR2_404910, CPAR2_404970, CPAR2_405030, CPAR2_405060, CPAR2_405070,
CPAR2_405150, CPAR2_405230, CPAR2_405240, CPAR2_405280, CPAR2_405360, CPAR2_405400, CPAR2_405540, CPAR2_405640, CPAR2_405650, CPAR2_405690, CPAR2_405720, CPAR2_405780, CPAR2_405820, CPAR2_405960, CPAR2_406010, CPAR2_406020, CPAR2_406090, CPAR2_406200, CPAR2_406210, CPAR2_406220, CPAR2_406250, CPAR2_406270, CPAR2_406280, CPAR2_406290, CPAR2_406360,
CPAR2_406400, OSC1, CPAR2_406460, CPAR2_406550, CPAR2_406570, CPAR2_406620, CPAR2_406650, CPAR2_406740, CPAR2_406800, CPAR2_406810, CPAR2_406830, CPAR2_406900, CPAR2_406910, CPAR2_406950, CPAR2_406970, CPAR2_406980, CPAR2_407030, CPAR2_407070, CPAR2_407080, CPAR2_407100, CPAR2_407150, CPAR2_407200.1, CPAR2_407230, CPAR2_407240, CPAR2_407250,
CPAR2_407290, CPAR2_407300, CPAR2_407310, CPAR2_407330, CPAR2_407380, CPAR2_407390, CPAR2_407440, CPAR2_407460, CPAR2_407480, CPAR2_407590, CPAR2_407740, CPAR2_407830, CPAR2_407840, CPAR2_407860, CPAR2_407920, CPAR2_407970, CPAR2_407980, CPAR2_500030, CPAR2_500070, CPAR2_500230, CPAR2_500310, CPAR2_500380, CPAR2_500390, CPAR2_500430, CPAR2_500470,
CPAR2_500530, CPAR2_500550, CPAR2_500640, CPAR2_500650, CPAR2_500680.1, CPAR2_500690, CPAR2_500700, CPAR2_500730, CPAR2_500750, CPAR2_500780, CPAR2_500800, CPAR2_500900, CPAR2_500940, CPAR2_501100, CPAR2_501190, CPAR2_501220, CPAR2_501260, CPAR2_501350, CPAR2_501415, CPAR2_501440, CPAR2_501450, CPAR2_501460, CPAR2_501470, CPAR2_501510, CPAR2_501530,
CPAR2_501590, CPAR2_501610, CPAR2_501690, CPAR2_501740, CPAR2_501780, CPAR2_501850, CPAR2_502150, CPAR2_502220, CPAR2_502230, CPAR2_502270, CPAR2_502310, CPAR2_502430, CPAR2_502440, CPAR2_502460, CPAR2_502490, CPAR2_502510, CPAR2_502620, CPAR2_502640, CPAR2_502660, CPAR2_502680, CPAR2_502730, CPAR2_502790, CPAR2_502810, CPAR2_502820, CPAR2_502860,
CPAR2_502870, CPAR2_502930, CPAR2_503010, CPAR2_503070, CPAR2_503090, CPAR2_503200, CPAR2_503260, CPAR2_503310, CPAR2_503340, CPAR2_503350, CPAR2_503400, CPAR2_503460, CPAR2_503480, CPAR2_503500, CPAR2_503560, CPAR2_503570, CPAR2_503600, CPAR2_503670, CPAR2_503700, CPAR2_503710, CPAR2_503750, CPAR2_503810, CPAR2_503820, CPAR2_503950, CPAR2_504050,
CPAR2_504130, CPAR2_504200, CPAR2_504210, CPAR2_504220, CPAR2_600030, CPAR2_600150, CPAR2_600170, CPAR2_600230, CPAR2_600280, CPAR2_600300, CPAR2_600310, CPAR2_600370, CPAR2_600390, CPAR2_600400, CPAR2_600440, CPAR2_600480, CPAR2_600590, CPAR2_600600, CPAR2_600660, CPAR2_600790, CPAR2_600860, CPAR2_600890, CPAR2_600930, CPAR2_600940, CPAR2_600990,
CPAR2_601140, CPAR2_601160, CPAR2_601170, CPAR2_601210, CPAR2_601220, CPAR2_601230, CPAR2_601270, CPAR2_601390, CPAR2_601490, CPAR2_601520, CPAR2_601610, CPAR2_601690, CPAR2_601710, CPAR2_601720, CPAR2_601730, CPAR2_601740, CPAR2_601750, CPAR2_601790, CPAR2_601800, CPAR2_601820, CPAR2_601880, CPAR2_602000, CPAR2_602090, CPAR2_602120, CPAR2_602135,
CPAR2_602200, CPAR2_602270, CPAR2_602370, CPAR2_602410, CPAR2_602440, CPAR2_602540, CPAR2_602560, CPAR2_602590, CPAR2_602610, CPAR2_602680, CPAR2_602710, CPAR2_602730, CPAR2_602740, CPAR2_602760, CPAR2_602800, CPAR2_602820, CPAR2_602830, CPAR2_602860, CPAR2_602910, CPAR2_602930, CPAR2_602960, CPAR2_603000, MDR1B, CPAR2_603050, CPAR2_603100,
CPAR2_603190, CPAR2_603200, CPAR2_603210, CPAR2_603220, CPAR2_603250, CPAR2_603280, CPAR2_603300, CPAR2_603320, PGA59, CPAR2_603350, CPAR2_603360, CPAR2_603400, CPAR2_603440, CPAR2_603450, CPAR2_603530, CPAR2_603650, CPAR2_603690, CPAR2_603780, CPAR2_603790, CPAR2_700020, CPAR2_700030, CPAR2_700090, CPAR2_700160, CPAR2_700330, CPAR2_700340,
CPAR2_700370, CPAR2_700380, CPAR2_700390, CPAR2_700430, CPAR2_700500, CPAR2_700540, CPAR2_700600, CPAR2_700610, CPAR2_700730, CPAR2_700810, CPAR2_700840, CPAR2_700850, CPAR2_700950, CPAR2_700990, CPAR2_701000, CPAR2_701050, CPAR2_701100, CPAR2_701120, CPAR2_701190, CPAR2_701250, CPAR2_701280, CPAR2_701290, CPAR2_701310, CPAR2_701380, CPAR2_701390,
CPAR2_701420, CPAR2_701480, CPAR2_701500, CPAR2_701670, CPAR2_701700, CPAR2_701840, CPAR2_701960, CPAR2_701970, CPAR2_702090, CPAR2_702120, CPAR2_702150, CPAR2_702180, CPAR2_702200, CPAR2_702310, CPAR2_702470, CPAR2_702500, CPAR2_702530, CPAR2_702570, CPAR2_702590, CPAR2_702600, CPAR2_702620, CPAR2_702630, CPAR2_702650, SAP91, CPAR2_702790,
CPAR2_702860, CPAR2_702920, CPAR2_702990, CPAR2_703050, CPAR2_703100, CPAR2_703110, CPAR2_703180, CPAR2_703210, CPAR2_703230, CPAR2_703240, CPAR2_703250, CPAR2_703300, CPAR2_703310, CPAR2_703320, CPAR2_703350, CPAR2_703380, CPAR2_703410, CPAR2_703490, CPAR2_703500, CPAR2_703540, CPAR2_703570, CPAR2_703590, CPAR2_703640, CPAR2_703650, CPAR2_703670,
CPAR2_703680, CPAR2_703730, CPAR2_703770, CPAR2_703780, CPAR2_703790, CPAR2_703800, CPAR2_703860, CPAR2_703880, CPAR2_703890, CPAR2_703900, CPAR2_703970, CPAR2_704040, CPAR2_704060, CPAR2_704080, CPAR2_704160, CPAR2_704220, CPAR2_704250, CPAR2_704260, CPAR2_704270, CPAR2_704280, CPAR2_704370, CPAR2_800030, CPAR2_800040, CPAR2_800120, CPAR2_800130,
CPAR2_800150, CPAR2_800160, CPAR2_800240, CPAR2_800250, CPAR2_800270, CPAR2_800330, CPAR2_800340, CPAR2_800350, CPAR2_800360, CPAR2_800370, CPAR2_800380, CPAR2_800500, CPAR2_800520, CPAR2_800570, CPAR2_800610, CPAR2_800630, CPAR2_800720, CPAR2_800850, CPAR2_800860, CPAR2_800910, CPAR2_800920, CPAR2_800930, CPAR2_800980, CPAR2_800990, CPAR2_801010,
CPAR2_801070, CPAR2_801090, CPAR2_801120, CPAR2_801220, CPAR2_801270, CPAR2_801280, CPAR2_801310, CPAR2_801370, CPAR2_801400, CPAR2_801480, CPAR2_801490, CPAR2_801520, CPAR2_801570, CPAR2_801660, CPAR2_801720, CPAR2_801770, CPAR2_801780, CPAR2_801840, CPAR2_801910, CPAR2_802030, CPAR2_802100, CPAR2_802120, CPAR2_802190, CPAR2_802200, CPAR2_802250,
CPAR2_802260, CPAR2_802270, CPAR2_802350, CPAR2_802390, CPAR2_802510, CPAR2_802520, CPAR2_802530, CPAR2_802600, CPAR2_802690, CPAR2_802700, CPAR2_802710, CPAR2_802740, CPAR2_802820, CPAR2_802890, CPAR2_802980, CPAR2_803020, CPAR2_803140, CPAR2_803170, CPAR2_803190, CPAR2_803240, CPAR2_803370, CPAR2_803380, CPAR2_803450, CPAR2_803510, CPAR2_803550,
CPAR2_803590, CPAR2_803810, CPAR2_803820, CPAR2_803850, CPAR2_803980, CPAR2_804000, CPAR2_804010, CPAR2_804020, CPAR2_804040, CPAR2_804050, CPAR2_804070, CPAR2_804100, CPAR2_804110, CPAR2_804140, CPAR2_804150, CPAR2_804250, CPAR2_804320, CPAR2_804330, CPAR2_804340, CPAR2_804360, CPAR2_804460, CPAR2_804470, CPAR2_804540, CPAR2_804590, CPAR2_804650,
CPAR2_804750, CPAR2_804760, CPAR2_804800, CPAR2_804850, CPAR2_804860, CPAR2_804880, CPAR2_804890, CPAR2_804910, CPAR2_804950, CPAR2_804980, CPAR2_805000, CPAR2_805040, CPAR2_805060, CPAR2_805190, CPAR2_805430, CPAR2_805460, CPAR2_805530, CPAR2_805760, CPAR2_805920, CPAR2_806010, CPAR2_806040, CPAR2_806050, CPAR2_806070, CPAR2_806140, CPAR2_806180,
CPAR2_806210, CPAR2_806280, CPAR2_806290, CPAR2_806310, CPAR2_806340, CPAR2_806350, CPAR2_806420, CPAR2_806440, PIR1, CPAR2_806500, CPAR2_806510, CPAR2_806520, CPAR2_806550, CPAR2_806630, CPAR2_806710, CPAR2_806760, CPAR2_806780, CPAR2_806870, CPAR2_806880, CPAR2_807110, CPAR2_807160, CPAR2_807170, CPAR2_807250, CPAR2_807360, CPAR2_807500,
CPAR2_807510, CPAR2_807610, CPAR2_807620, CPAR2_807780, CPAR2_807810, CPAR2_807820, CPAR2_807870, CPAR2_807920, CPAR2_807990, CPAR2_808030, CPAR2_808070, CPAR2_808100, CPAR2_808150, CPAR2_808170, CPAR2_808340, CPAR2_808350, CPAR2_808360, CPAR2_808370, CPAR2_808390, CPAR2_808400, CPAR2_808420, CPAR2_808490, CPAR2_808500, CPAR2_808630, CPAR2_808660,
CPAR2_808700, CPAR2_808800, CPAR2_808820, CPAR2_808840, CPAR2_808850, CPAR2_808860, CPAR2_808950, CPAR2_808980, CPAR2_809010, CPAR2_809060, CPR-C2, CapafMp01, CapafMp02, CapafMp03, CapafMp03.1, CapafMp03.2, CapafMp05, CapafMp06, CapafMp06.1, CapafMp06.2, CapafMp06.3, CapafMp06.4, CapafMp09, CapafMp10, CapafMp11,
CapafMp12, CapafMp13, CapafMp14, CapafMp15, CapafMr01, CapafMr02, DAC1, ECM331, ECM42, EFG1, EFH1, ERG11, FAV1, FCY23, FPH1, GAD1, GCD7, GCN3, GCN4, GCV1, GDX1, GLN4, GRP2, HAM1, HDX1,
HGT10, HIP1, HIS1, HIS3, HIS4, HIS5, HIS7, HOM2, ILV2, LEU42, LPG20, LYS1, LYS2, MBF1, MLT1, MNX1, MNX2, MNX3, NAR1, NCE103, NTC1, OLE1, OYE32, PCL5, PGA23,
PGA30, PGA62, PHO15, PRO1, RHD3, ROD1, RPO21, SADH, SOU2, THR1, TNA1, TRP2, TRP3, TRP4, TRP5, VID27, tA(AGC)2, tA(AGC)3, tA(UGC)1, tD(GUC)3, tD(GUC)4, tD(GUC)5, tE(UUC)1, tE(UUC)3, tF(GAA)3,
tH(GUG)1, tI(AAU)2, tI(AAU)4, tK(UUU)1, tK(UUU)3, tL(AAG)1, tL(CAA)1, tL(UAA)1, tL(UAA)2, tL(UAA)3mt, tN(GUU)1, tN(GUU)4mt, tP(UGG)1, tP(UGG)3, tQ(CUG)1, tQ(UUG)4mt, tR(ACG)1, tR(ACG)3mt, tR(UCU)3, tS(AGA)1, tS(GCU)2mt, tT(AGU)4, tV(AAC)1, tV(AAC)2, tV(AAC)3,
tV(AAC)4, tV(CAC)1, tW(CCA)1, tW(CCA)2, tY(GUA)3

RNA-seq analysis - WT vs TF Deletion (indirect evidence; PMID 39448588). Strain CLIB214. Condition: Grown overnight in YPD (1% yeast extract, 2% peptone, 2% glucose) at 30 °C, diluted to A600 0.2 in Synthetic Complete with 0.2% complete amino acids mix (SC + AA), cultured to A600 1–1.5, then shifted to SC + AA – cysteine/methionine for 2 h. Transcription factor gene deletion. Genes positively regulated (1053):
AAC1, ATP1, CPAR2_100020, CPAR2_100120, CPAR2_100170, CPAR2_100250, CPAR2_100360, HBT3, CPAR2_100490, CPAR2_100530, CPAR2_100550, CPAR2_100565, CPAR2_100580, CPAR2_100600, CPAR2_100610, CPAR2_100670, CPAR2_100700, CPAR2_100760, CPAR2_100810, CPAR2_100820, CPAR2_100840, CPAR2_100900, CPAR2_100910, CPAR2_100940, CPAR2_100950,
CPAR2_101020, CPAR2_101030, CPAR2_101180, CPAR2_101230, CPAR2_101240, CPAR2_101250, CPAR2_101320, CPAR2_101360, CPAR2_101380, CPAR2_101480, CPAR2_101620, CPAR2_101760, CPAR2_101850, CPAR2_101860, CPAR2_101900, CPAR2_102160, CPAR2_102190, CPAR2_102210, CPAR2_102280, CPAR2_102300, CPAR2_102310, CPAR2_102430, CPAR2_102570, CPAR2_102630, CPAR2_102690,
CPAR2_102710, CPAR2_102750, CPAR2_102820, CPAR2_102950, CPAR2_102970, CPAR2_102990, CPAR2_103220, CPAR2_103230, CPAR2_103350, CPAR2_103400, CPAR2_103560, CPAR2_103590, CPAR2_103630, CPAR2_103640, CPAR2_103650, CPAR2_103690, HAC1, CPAR2_103740, CPAR2_103750, CPAR2_103770, CPAR2_103820, CPAR2_103850, CPAR2_103900, CPAR2_103980, CPAR2_104070,
CPAR2_104120, CPAR2_104160, CPAR2_104190, CPAR2_104270, CPAR2_104280, CPAR2_104380, CPAR2_104420, CPAR2_104430, CPAR2_104550, CPAR2_104570, CPAR2_104640, CPAR2_104750, CPAR2_104770, CPAR2_104830, CPAR2_104870, CPAR2_104900, CPAR2_104920, CPAR2_105020, CPAR2_105080, CPAR2_105120, CPAR2_105140, CPAR2_105210, CPAR2_105280, CPAR2_105300, CPAR2_105410,
CPAR2_105500, CPAR2_105540, CPAR2_105580, CPAR2_105590, CPAR2_105610, CPAR2_105630, CPAR2_105680, CPAR2_105700, CPAR2_105710, CPAR2_105880, CPAR2_105890, CPAR2_105940, CPAR2_105970, CPAR2_105980, CPAR2_106230, CPAR2_106240, CPAR2_106250, CPAR2_106350, CPAR2_106410, CPAR2_106500, CPAR2_106530, CPAR2_106540, CPAR2_106820, CPAR2_106860, SSA2,
CPAR2_106960, CPAR2_106990, CPAR2_107010, CPAR2_107060, CPAR2_107090, CPAR2_107190, CPAR2_107280, CPAR2_107320, CPAR2_107330, CPAR2_107340, CPAR2_107420, CPAR2_107480, CPAR2_107490, CPAR2_107670, CPAR2_107680, CPAR2_107750, CPAR2_107810, CPAR2_107820, CPAR2_107860, CPAR2_107880, CPAR2_108000, CPAR2_108010, CPAR2_108050, CPAR2_108090, CPAR2_108100,
CPAR2_108180, CPAR2_108310, CPAR2_108350, CPAR2_108420, CPAR2_108480, CPAR2_108500, CPAR2_108580, CPAR2_108590, CPAR2_108620, CPAR2_108660, CPAR2_108720, CPAR2_108850, CPAR2_108915, CPAR2_108970, CPAR2_108990, CPAR2_109040, CPAR2_109060, CPAR2_109130, CPAR2_109150, CPAR2_109200, CPAR2_109240, CPAR2_109250, CPAR2_109320, CPAR2_109360, CPAR2_109410,
CPAR2_109520, CPAR2_109530, CPAR2_109580, CPAR2_109590, CPAR2_109650, PHR2, CPAR2_109670, CPAR2_109680, CPAR2_109750, CPAR2_109900, CPAR2_109980, CPAR2_109990, CPAR2_110010, CPAR2_110030, CPAR2_110130, CPAR2_110220, CPAR2_110270, CPAR2_110290, CPAR2_110300, CPAR2_110380, CPAR2_200090, CPAR2_200180, CPAR2_200190, CPAR2_200290, CPAR2_200310,
CPAR2_200320, CPAR2_200330, CPAR2_200400, CPAR2_200470, CPAR2_200640, CPAR2_200710, CPAR2_200720, CPAR2_200770, CPAR2_200950, CPAR2_200960, CPAR2_200970, CPAR2_200990, CPAR2_201040, CPAR2_201340, CPAR2_201360, CPAR2_201480, ERG2, CPAR2_201570, CPAR2_201590, CPAR2_201670, CPAR2_201730, CPAR2_201880, CPAR2_201970, CPAR2_202030, CPAR2_202150,
CPAR2_202210, CPAR2_202260, CPAR2_202310, CPAR2_202390, CPAR2_202430, CPAR2_202500, CPAR2_202600, CPAR2_202610, CPAR2_202630, CPAR2_202670, CPAR2_202750, CPAR2_202770, CPAR2_202780, CPAR2_202820, CPAR2_202850, CPAR2_202970, CPAR2_203000, CPAR2_203010, CPAR2_203200, CPAR2_203300, CPAR2_203320, CPAR2_203330, CPAR2_203370, CPAR2_203380, CPAR2_203460,
GND1, CPAR2_203530, CPAR2_203540, CPAR2_203570, CPAR2_203630, CPAR2_203640, CPAR2_203680, CPAR2_203750, CPAR2_203790, CPAR2_203800, CPAR2_203810, CPAR2_203820, CPAR2_203850, CPAR2_203970, CPAR2_203980, CPAR2_204080, CPAR2_204120, CPAR2_204130.1, CPAR2_204140, CPAR2_204470, CPAR2_204480, CPAR2_204710, CPAR2_204740, CPAR2_204790, CPAR2_204820,
CPAR2_204930, CPAR2_205080, CPAR2_205130, CPAR2_205160, CPAR2_205210, CPAR2_205250, CPAR2_205300, CPAR2_205330, CPAR2_205380, CPAR2_205390, CPAR2_205400, CPAR2_205620, CPAR2_205640, CPAR2_205910, CPAR2_205950, CPAR2_206070, CPAR2_206080, CPAR2_206170, CPAR2_206190, CPAR2_206210, CPAR2_206270, CPAR2_206330, CPAR2_206360, CPAR2_206410, CPAR2_206440,
CPAR2_206490, CPAR2_206550, CPAR2_206690, CPAR2_206710, CPAR2_206770, CPAR2_206790, CPAR2_206860, CPAR2_206960, CPAR2_207140, CPAR2_207160, CPAR2_207290, CPAR2_207310, CPAR2_207360, CPAR2_207440, CPAR2_207520, CPAR2_207560, CPAR2_207690, CPAR2_207750, CPAR2_207880, CPAR2_207940, CPAR2_207980, CPAR2_207990, CPAR2_208150, CPAR2_208250, CPAR2_208270,
CPAR2_208280, CPAR2_208290, CPAR2_208300, CPAR2_208430, CPAR2_208460, CPAR2_208610, CPAR2_208630, CPAR2_208640, CPAR2_208730, CPAR2_208800, CPAR2_208830, CPAR2_208840, CPAR2_208960, CPAR2_208970, CPAR2_209000, CPAR2_209080, CPAR2_209090, CPAR2_209110, CPAR2_209170, CPAR2_209310, CPAR2_209380, CPAR2_209400, CPAR2_209520, CPAR2_209530, CPAR2_209600,
CPAR2_209650, CPAR2_209750, CPAR2_209940, CPAR2_210100, CPAR2_210110, CPAR2_210130, CPAR2_210140, CPAR2_210160, CPAR2_210200, CPAR2_210210, CPAR2_210220, CPAR2_210270, CPAR2_210380, CPAR2_210420, CPAR2_210470, CPAR2_210590, CPAR2_210690, CPAR2_210760, CPAR2_210870, CPAR2_210930, CPAR2_210980, CPAR2_210990, CPAR2_211030, CPAR2_211040, CPAR2_211050,
CPAR2_211110, CPAR2_211130, CPAR2_211220, CPAR2_211260, CPAR2_211320, CPAR2_211360, CPAR2_211450, CPAR2_211540, CPAR2_211570, CPAR2_211580, CPAR2_211600, IDH2, CPAR2_211630, CPAR2_211690, CPAR2_211700, CPAR2_211750, CPAR2_211860, CPAR2_211940, CPAR2_211990, CPAR2_212000, CPAR2_212010, CPAR2_212050, CPAR2_212100, CPAR2_212150, CPAR2_212160,
CPAR2_212200, CPAR2_212220, CPAR2_212250, CPAR2_212460, CPAR2_212560, CPAR2_212570, CPAR2_212580, CPAR2_212680, CPAR2_212780, CPAR2_212810, CPAR2_212910, CPAR2_213150, CPAR2_213190, CPAR2_213210, CPAR2_213410, CPAR2_213520, CPAR2_213550, NDT80, CPAR2_213780, CPAR2_213830, CPAR2_213910, CPAR2_213950, CPAR2_214030, CPAR2_214050, CPAR2_214090,
CPAR2_300090, CPAR2_300110, CSA1, CPAR2_300130, CPAR2_300160, CPAR2_300270, CPAR2_300340, CPAR2_300430, CPAR2_300440, CPAR2_300480, CPAR2_300690, CPAR2_300770, CPAR2_300880, CPAR2_300890, CPAR2_300910, CPAR2_300930, CPAR2_300970, CPAR2_301110, CPAR2_301170, CPAR2_301180, CPAR2_301410, CPAR2_301470, CPAR2_301510, CPAR2_301520, SSR1,
CPAR2_301570, CPAR2_301580, CPAR2_301700, CPAR2_301800, CPAR2_301840, CPAR2_301900, CPAR2_301950, CPAR2_301960, CPAR2_302040, CPAR2_302110, CPAR2_302160, CPAR2_302190, CPAR2_302290, CPAR2_302300, CPAR2_302410, CPAR2_302500, CPAR2_302530, CPAR2_302560, CPAR2_302580, CPAR2_302640, CPAR2_302660, CPAR2_302690, CPAR2_303060, CPAR2_303090, CPAR2_303100,
CPAR2_303120, CPAR2_303180, CPAR2_303230, CPAR2_303300, CPAR2_303340, CPAR2_303380, CPAR2_303490, CPAR2_303570, CPAR2_303580, CPAR2_303660, CPAR2_303670, CPAR2_303710, CPAR2_303770, CPAR2_303790, CPAR2_303820, CPAR2_303950, CPAR2_303980, CPAR2_303990, CPAR2_304000, CPAR2_304030, CPAR2_304080, CPAR2_304190, CPAR2_304300, CPAR2_400060, CPAR2_400070,
CPAR2_400090, CPAR2_400200, CPAR2_400220, CPAR2_400390, CPAR2_400400, CPAR2_400470, CPAR2_400480, CPAR2_400590, CPAR2_400620, CPAR2_400730, CPAR2_400750, CPAR2_400930, CPAR2_400950, CPAR2_401010, CPAR2_401040, CPAR2_401140, CPAR2_401150, CPAR2_401160, CPAR2_401170, CPAR2_401260, CPAR2_401300, CPAR2_401400, CPAR2_401440, CPAR2_401480, CPAR2_401570,
CPAR2_401620, CPAR2_401660, CPAR2_401740, CPAR2_401750, CPAR2_401870, CPAR2_401880, CPAR2_401910, CPAR2_401950, CPAR2_402070, CPAR2_402100, CPAR2_402110, CPAR2_402130, CPAR2_402140, CPAR2_402180, CPAR2_402200, CPAR2_402220, CPAR2_402250, CPAR2_402350, CPAR2_402360, CPAR2_402460, CPAR2_402530, CPAR2_402580, CPAR2_402620, CPAR2_402640, CPAR2_402650,
CPAR2_402700, CPAR2_402740, CPAR2_402840, CPAR2_402860, CPAR2_402890, CPAR2_402900, RBT51, CPAR2_402920, CPAR2_402930, CPAR2_402970, CPAR2_403090, CPAR2_403100, CPAR2_403120, CPAR2_403170, CPAR2_403250, CPAR2_403320, CPAR2_403360, CPAR2_403370, CPAR2_403380, CPAR2_403530, CPAR2_403570, CPAR2_403590, CPAR2_403620, CPAR2_403750, CPAR2_403760,
CPAR2_403820, CPAR2_403940, CPAR2_404050, CPAR2_404180, CPAR2_404220, CPAR2_404260, CPAR2_404270, CPAR2_404290, CPAR2_404320, CPAR2_404340, CPAR2_404400, CPAR2_404460, CPAR2_404510, CPAR2_404590, CPAR2_404650, CPAR2_404670, CPAR2_404680, CPAR2_404740, CPAR2_404760, CPAR2_404950, CPAR2_404960, ERG6, CPAR2_405020, CPAR2_405040, CPAR2_405120,
CPAR2_405380, CPAR2_405420, CPAR2_405430, CPAR2_405470, CPAR2_405490, CPAR2_405530, CPAR2_405660, CPAR2_405670, CPAR2_405695, CPAR2_405700, CPAR2_405730, CPAR2_405770, CPAR2_405830, CPAR2_405870, CPAR2_405900, CPAR2_405980, CPAR2_406060, CPAR2_406070, CPAR2_406120, CPAR2_406140, CPAR2_406150, CPAR2_406320, CPAR2_406330, CPAR2_406430, CPAR2_406580,
CPAR2_406660, ERG9, CPAR2_406850, CPAR2_406860, CPAR2_406920, CPAR2_406960, CPAR2_407000, CPAR2_407180, CPAR2_407280, CPAR2_407360, CPAR2_407370, CPAR2_407400, MP65, CPAR2_407420, CPAR2_407560, CPAR2_407570, CPAR2_407600, CPAR2_407610, CPAR2_407690, CPAR2_407750, CPAR2_407850, CPAR2_407950, CPAR2_407960, CPAR2_500010, CPAR2_500080,
CPAR2_500120, CPAR2_500160, CPAR2_500240, CPAR2_500270, CPAR2_500280, CPAR2_500460, CPAR2_500500, CPAR2_500630, CPAR2_500670, CPAR2_500720, CPAR2_500830, CPAR2_500850, CPAR2_500880, CPAR2_500970, CPAR2_500980, CPAR2_500990, CPAR2_501040, CPAR2_501050, CPAR2_501070, CPAR2_501270, CPAR2_501280, CPAR2_501290, CPAR2_501300, CPAR2_501310, CPAR2_501330,
CPAR2_501400, CPAR2_501480, CPAR2_501540, CPAR2_501670, CPAR2_501710, CPAR2_501770, CPAR2_501800, CPAR2_501845, CPAR2_501860, CPAR2_501920, CPAR2_501930, CPAR2_501960, CPAR2_501970, CPAR2_502060, CHT22, CHT21, CPAR2_502210, CPAR2_502260, CPAR2_502280, CPAR2_502300, CPAR2_502350, CPAR2_502370, CPAR2_502540, CPAR2_502610, CPAR2_502670,
CPAR2_502700, CPAR2_502900, CPAR2_502910, ERG4, CPAR2_503000, CPAR2_503020, CPAR2_503030, CPAR2_503050, CPAR2_503110, CPAR2_503130, CPAR2_503150, CPAR2_503160, CPAR2_503220, CPAR2_503290, CPAR2_503420, CPAR2_503470, CPAR2_503550, CPAR2_503580, CPAR2_503610, CPAR2_503690, CPAR2_503860, CPAR2_503870, CPAR2_503900, CPAR2_504020, CPAR2_504080,
CPAR2_600210, CPAR2_600240, CPAR2_600250, CPAR2_600320, CPAR2_600410, CPAR2_600470, CPAR2_600520, CPAR2_600610, CPAR2_600670, CPAR2_600690, CPAR2_600800, CPAR2_600900, CPAR2_600980, CPAR2_601040, ARR3, CPAR2_601080, CPAR2_601180, CPAR2_601240, CPAR2_601260, CPAR2_601290, CPAR2_601310, CPAR2_601360, CPAR2_601400, CPAR2_601460, CPAR2_601480,
CPAR2_601590, CPAR2_601840, CPAR2_601890, CPAR2_601950, CPAR2_601980, CPAR2_602040, CPAR2_602160, CPAR2_602180, CPAR2_602190, CPAR2_602230, CPAR2_602250, CPAR2_602330, CPAR2_602390, CPAR2_602400, CPAR2_602430, CPAR2_602480, CPAR2_602500, CPAR2_602520, CPAR2_602570, CPAR2_602600, CPAR2_602720, CPAR2_602770, CPAR2_603060, CPAR2_603070, CPAR2_603180,
CPAR2_603260, CPAR2_603390, CPAR2_603410, CPAR2_603420, CPAR2_603480, CPAR2_603630, CPAR2_603680, CPAR2_603700, CPAR2_700040, CPAR2_700070, CPAR2_700230, CPAR2_700420, CPAR2_700510, CPAR2_700530, CPAR2_700550, CPAR2_700560, CPAR2_700580, CPAR2_700630, CPAR2_700690, CPAR2_700700, CPAR2_700740, CPAR2_700750, CPAR2_700800, CPAR2_701030, CPAR2_701080,
CPAR2_701200, CPAR2_701230, CPAR2_701240, CPAR2_701330, CPAR2_701370, CPAR2_701400, CPAR2_701460, CPAR2_701530, CPAR2_701590, CPAR2_701640, CPAR2_701650, CPAR2_701800, CPAR2_701860, CPAR2_701890, CPAR2_701980, CPAR2_702040, CPAR2_702170, CPAR2_702240, CPAR2_702260, CPAR2_702330, CPAR2_702550, CPAR2_702560, CPAR2_702580, CPAR2_702770, CPAR2_702800,
CPAR2_702830, CPAR2_702850, CPAR2_702940, CPAR2_703020, CPAR2_703120, CPAR2_703150, CPAR2_703220, CPAR2_703370, CPAR2_703460.1, CPAR2_703480, CPAR2_703510, CPAR2_703520, CPAR2_703580, CPAR2_703630, CPAR2_703820, CPAR2_703980, CPAR2_704010, CPAR2_704020, CPAR2_704180, CPAR2_704240, CPAR2_704310, CPAR2_800020, CPAR2_800050, CPAR2_800190, CPAR2_800280,
CPAR2_800310, CPAR2_800400, CPAR2_800430, CPAR2_800450, CPAR2_800470, CPAR2_800550, CPAR2_800580, CPAR2_800590, CPAR2_800620, CPAR2_800680, CPAR2_800690, CPAR2_800750, CPAR2_800780, CPAR2_800840, CPAR2_801080, CPAR2_801150, CPAR2_801230, CPAR2_801240, CPAR2_801330, CPAR2_801360, CPAR2_801390, CPAR2_801430, CPAR2_801440, CPAR2_801470, CPAR2_801530,
CPAR2_801600, CPAR2_801610, CPAR2_801630, CPAR2_801650, CPAR2_801680, CPAR2_801760, CPAR2_801820, CPAR2_801850, CPAR2_801900, CPAR2_801960, CPAR2_802050, CPAR2_802070, CPAR2_802090, CPAR2_802130, CPAR2_802330, CPAR2_802380, CPAR2_802550, CPAR2_802560, CPAR2_802640, CPAR2_802660, CPAR2_802720, CPAR2_802730, CPAR2_802770, CPAR2_802800, CPAR2_802880,
CPAR2_803040, CPAR2_803130, CPAR2_803150, CPAR2_803180, CPAR2_803200, CPAR2_803340, CPAR2_803360, CPAR2_803440, CPAR2_803470, CPAR2_803490, CPAR2_803520, CPAR2_803570, CPAR2_803730, CPAR2_803780, CPAR2_803800, CPAR2_803830, CPAR2_803920, CPAR2_803930, CPAR2_803950, CPAR2_804060, CPAR2_804090, CPAR2_804200, CPAR2_804260, CPAR2_804290, CPAR2_804300,
CPAR2_804410, CPAR2_804450, CPAR2_804490, CPAR2_804500, CPAR2_804550, CPAR2_804580, CPAR2_804640, CPAR2_804660, CPAR2_804740, CPAR2_804940, CPAR2_804970, CPAR2_805030, CPAR2_805080, CPAR2_805100, CPAR2_805120, CPAR2_805130, CPAR2_805170, CPAR2_805220, CPAR2_805240, CPAR2_805250, CPAR2_805300, CPAR2_805310, CPAR2_805440, CPAR2_805510, CPAR2_805540,
CPAR2_805580, CPAR2_805590, CPAR2_805610, CPAR2_805630, CPAR2_805680, CPAR2_805710, CPAR2_805790, CPAR2_805800, CPAR2_805810, CPAR2_805870, CPAR2_805890, CPAR2_805960, CPAR2_806000, CPAR2_806190, CPAR2_806200, CPAR2_806220, CPAR2_806230, CPAR2_806320, CPAR2_806380, CPAR2_806480, CPAR2_806530, CPAR2_806680, CPAR2_806690, CPAR2_806800, CPAR2_806850,
CPAR2_806920, CPAR2_806970, CPAR2_806980, CPAR2_807030, CPAR2_807040, CPAR2_807140, CPAR2_807260, CPAR2_807300, CPAR2_807310, CPAR2_807350, CPAR2_807390, CPAR2_807480, CPAR2_807550, CPAR2_807570, CPAR2_807670, CPAR2_807700, CPAR2_807710, CPAR2_807790, CPAR2_807880, CPAR2_807890, CPAR2_807960, CPAR2_808040, CPAR2_808090, CPAR2_808200, CPAR2_808230,
CPAR2_808310, CPAR2_808320, CPAR2_808330, CPAR2_808520, CPAR2_808550, CPAR2_808590, CPAR2_808640, CPAR2_808650, CPAR2_808690, CPAR2_808710, CPAR2_808720, CPAR2_808730, CPAR2_808790, PLB51, CPAR2_808970, CPAR2_808990, CPAR2_809040, CPH1, DAG7, DBF2, FAS2, FET3, FRP1, GAP2, GLC7,
HSX11, KGD2, LIP2, LSC1, MGM101, MIP1, MNT2, MUP1, PCL1, PDI1, PDR16, PIF1, PMA1, SAPP1, SAPP2, SAPP3, SCR2, SCR3, SUP35, UPC2, YHM2, ZWF1, tG(GCC)1, tI(AAU)3, tT(AGU)1,
tT(AGU)3, ITS1, ITS2
